EC 4.1.1.31: phosphoenolpyruvate carboxylase (BRENDA) (part 3 of 6)
Reaction: phosphate + oxaloacetate = phosphoenolpyruvate + HCO3-

Nisi, P.D.; Zocchi, G. Phosphoenolpyruvate carboxylase in cucumber (Cucumis sativus L.) roots under iron deficiency: activity and kinetic characterization (2000), J. Exp. Bot., 51, 1903-1909.
Organisms: Cucumis sativus
Substrates and products: phosphoenolpyruvate + HCO3- -> phosphate + oxaloacetate
Metals and ions: Mg2+ (KM-value for the enzyme from roots grown in presence of Fe2+ is 0.93 mM, The KM-value from enzyme grown in absence of Fe2+ is 0.91 mM)
Activators (+): D-glucose 6-phosphate (allosteric activator)
Inhibitors (-): malate (1 mM)
KM: 0.069 mM for phosphoenolpyruvate (pH 8.0, 25°C, enzyme from roots grown in presence of Fe2+); 0.091 mM for phosphoenolpyruvate (pH 8.0, 25°C, enzyme from roots grown in absence of Fe2+); 0.23 mM for HCO3- (pH 8.0, 25°C, enzyme from roots grown in absence of Fe2+); 0.24 mM for HCO3- (pH 8.0, 25°C, enzyme from roots grown in presence of Fe2+)
Source tissue: root
pH optimum: 8 (activity of the enzyme from roots grown in absence of Fe2+ is about 4 times higher than the activity of the enzyme grown in presence of Fe2+)

Murmu, J.; Chinthapalli, B.; Raghavendra, A.S. Marked modulation by phosphate of phosphoenolpyruvate carboxylase in leaves of Amaranthus hypochondriacus, a NAD-ME type C4 plant: decrease in malate sensitivity but no change in the phosphorylation (2003), J. Exp. Bot., 54, 2661-2668.
Organisms: Amaranthus hypochondriacus
Substrates and products: phosphoenolpyruvate + CO2 -> phosphate + oxaloacetate
Inhibitors (-): (S)-malate; malate
Ki: 0.13 mM for (S)-malate (pH 7.3, no addition of phosphate, enzyme from dark-adapted leaves); 0.21 mM for (S)-malate (pH 7.3, no addition of phosphate, enzyme from light-adapted leaves); 0.34 mM for (S)-malate (pH 7.3, addition of 30 mM phosohate, enzyme from dark-adapted leaves); 0.4 mM for (S)-malate (pH 7.3, addition of 30 mM phosphate, enzyme from light-adapted leaves)
KM: 0.14 mM for phosphoenolpyruvate (pH 7.3, no addition of phosphate, enzyme from light-adapted leaves); 0.18 mM for phosphoenolpyruvate (pH 7.3, addition of 30 mM phosphate, enzyme from light-adapted leaves); 0.33 mM for phosphoenolpyruvate (pH 7.3, no addition of phosphate, enzyme from dark-adapted leaves); 0.49 mM for phosphoenolpyruvate (pH 7.3, addition of 30 mM phosphate, enzyme from dark-adapted leaves)
Source tissue: leaf (dark-adapted and light adapted)

Lara, M.V.; Disante, K.B.; Podesta, F.E.; Andreo, C.S.; Drincovich, M.F. Induction of a Crassulacean acid like metabolism in the C4 succulent plant, Portulaca oleracea L.: physiological and morphological changes are accompanied by specific modifications in phosphoenolpyruvate carboxylase (2003), Photosynth. Res., 77, 241-254.
Organisms: Portulaca oleracea
Natural substrates and products: phosphoenolpyruvate + CO2 -> phosphate + oxaloacetate (the enzyme is responsible for primary CO2 fixation. PEPC activity and regulationm are modified upon drought stress treatment in a way that allows Portulaca oleracea to perform a CAM-like metabolism)
Names used: PEPC

Mazen, A.M.A. Changes in properties of phosphoenolpyruvate carboxylase with induction of crassulacean acid metabolism (CAM) in the C4 plant Portulaca oleracea (2000), Photosynthetica, 38, 385-391.
Organisms: Portulaca oleracea
Natural substrates and products: phosphoenolpyruvate + CO2 -> phosphate + oxaloacetate (by shifting to CAM in the C4 Portulaca a nes PEPC isoform may be synthesized to meet CAM requirements)
Substrates and products: phosphoenolpyruvate + CO2 -> phosphate + oxaloacetate
Inhibitors (-): malate
Source tissue: leaf
Names used: PEPC

Gayathri, J.; Parvathi, K.; Raghavendra, A.S. Purification and stability during storage of phoshoenolpyruvate carboxylase from leaves of Amaranthus hypochondriacus, a NAD-ME type C4 plant (2000), Photosynthetica, 38, 45-52.
Organisms: Amaranthus hypochondriacus
Substrates and products: phosphoenolpyruvate + CO2 -> phosphate + oxaloacetate
Inhibitors (-): L-malate
Ki: 0.5 mM for L-malate
KM: 0.4 mM for phosphoenolpyruvate (pH 7.3)
Specific activity: 54 µmol/min/mg
Source tissue: leaf (light-adapted)
Stability: glycerol increases stability
Storage: -4°C or -20°C, marked decrease in activity after 2 months; in liquid N2 in presence of 50% v/v glycerol, up to 3 months the enzyme largely retains its full activity
Names used: PEPC

Frank, J.; Vater, J.; Holzwarth, J.F. Kinetics and equilibrium binding of phosphoenolpyruvate to phosphoenolpyruvate carboxylase from Zea mays (1999), Phys. Chem. Chem. Phys., 1, 455-461.
Organisms: Zea mays
Substrates and products: phosphoenolpyruvate + CO2 -> phosphate + oxaloacetate (concerted sequential allosteric mechanism)
KM: 1.1 mM for phosphoenolpyruvate (pH 8.0); 8.7 mM for phosphoenolpyruvate (pH 7.0)

Fontaine, V.; Cabane, M.; Dizengremel, P. Regulation of phosphoenolpyruvate carboxylase in Pinus halepensis needles submitted to ozone and water stress (2003), Physiol. Plant., 117, 445-452.
Organisms: Pinus halepensis
Protein: ppc1 (Q9M3Y3)
Natural substrates and products: phosphoenolpyruvate + CO2 -> phosphate + oxaloacetate (moderated water stress applied to Pinus halepensis has no effect on PEPC activity. Ozone stress induces a dramatic increase of PEPC activity in pine needles)
Inhibitors (-): malate
Ki: effect of ozone on Ki-value of malate
Source tissue: needle
Names used: PEOC

Munoz, T.; Escribano, M.I.; Merodio, C. Phosphoenolpyruvate carboxylase from cherimoya fruit: properties, kinetics and effects of high CO(2) (2001), Phytochemistry, 58, 1007-1013.
Organisms: Annona cherimola
Substrates and products: phosphoenolpyruvate + CO2 -> phosphate + oxaloacetate
Inhibitors (-): L-malate (IC50: 3.84 mM for enzyme from mesocarop, stored in air, 5.95 mM for enzyme from mesocarop stored in 20% CO2, 2.01 mM for enzyme from peel stored in air); pyruvate
IC50: 3.84 mM for L-malate (IC50: 3.84 mM for enzyme from mesocarop, stored in air, 5.95 mM for enzyme from mesocarop stored in 20% CO2, 2.01 mM for enzyme from peel stored in air)
KM: 0.068 mM for phosphoenolpyruvate (pH 7.8, enzyme from mesocarp, stored in 20% CO2); 0.12 mM for phosphoenolpyruvate (pH 7.8, enzyme from mesocarp, stored in air); 0.14 mM for phosphoenolpyruvate (pH 7.8, enzyme from peel, stored in air)
Source tissue: fruit; mesocarp
pH optimum: 7.8
Names used: PEPC

Chen, L.M.; Omiya, T.; Hata, S.; Izui, K. Molecular characterization of a phosphoenolpyruvate carboxylase from a thermophilic cyanobacterium, Synechococcus vulcanus with unusual allosteric properties (2002), Plant Cell Physiol., 43, 159-169.
Organisms: Thermostichus vulcanus
Protein: ppc (P0A3X6)
Substrates and products: phosphoenolpyruvate + CO2 -> phosphate + oxaloacetate
Activators (+): 3-phosphoglycerate (slight stimulation); fructose 1,6-diphosphate (activates); Gln (slight stimulation); Glu (slight stimulation); glucose 1-phosphate (slight stimulation); glucose 6-phosphate (slight stimulation)
Inhibitors (-): alpha-ketoglutarate (10 mM, 9% inhibition); ATP (5.0 mM, 57% inhibition); D-fructose (10 mM, 19% inhibition); D-Fructose 1-phosphate (10 mM, 26% inhibition); D-fructose 2,6-diphosphate (0.3 mM, 35% inhibition); fumarate (10 mM, 31% inhibition); L-Asp (more sensitive to inhibition by Asp at pH 9.0 than at pH 7.0)
Ki: 0.025 mM for Asp (pH 9.0); 2 mM for Asp (pH 7.5)
Subunits: tetramer (4 * 120000, SDS-PAGE)
Molecular weight: 120000 Da (4 * 120000, SDS-PAGE); 570000 Da (gel filtration)
pH optimum: 9 (at 30°C)
pH range: 7-9.5 (pH 7.0: about 65% of maximal activity, pH 9.5: about 80% of maximal activity)
Temperature optimum: 42 °C (at pH 7.5)
Temperature range: 30-50 °C (30°C: about 40% of maximal activity, 50°C: about 55% of maximal activity)
Thermal stability: 50 °C (60 min, stable); 60 °C (10 min, 50% loss of activity); 70 °C (20 min, complete inactivation)
Stability: retains full activity after exposure to 0.5 M guanidine-HCl at 30°C for 20 h
Cloning: expression in Escherichia coli
Names used: SvPEPC

Rao, S.K.; Magnin, N.C.; Reiskind, J.B.; Bowes, G. Photosynthetic and other phosphoenolpyruvate carboxylase isoforms in the single-cell, facultative C4 system of Hydrilla verticillata (2002), Plant Physiol., 130, 876-886.
Organisms: Hydrilla verticillata
Protein: L.f. Royle
Source tissue: leaf (the photosynthesis isoform Hvpepc4 is exclusively expressed in leaves during C4 induction); root
pI: 6 (Hvpepc3, Hvpepc4 and Hvpepc5)
Purification: partial
Names used: Hvpepc3; Hvpepc4; Hvpepc5; PEPC

Nhiri, M.; Bakrim, N.; El Hachimi-Messouak, Z.; Echevarria, C.; Vidal, J. Posttranslational regulation of phosphoenolpyruvate carboxylase during germination of Sorghum seeds: influence of NaCl and L-malate (2000), Plant Sci., 151, 29-37.
Organisms: Sorghum bicolor
Protein: var. Tamaran
Substrates and products: phosphoenolpyruvate + CO2 -> phosphate + oxaloacetate
Inhibitors (-): L-malate (the inhibition by 0.16 mM L-malate, pH 7.3, decreases from 70 to 30%, along with a consistent increase in IC50 from 0.075 mM to 0.22 mM after 5 days of germination)
IC50: 0.075 mM for L-malate (the inhibition by 0.16 mM L-malate, pH 7.3, decreases from 70 to 30%, along with a consistent increase in IC50 from 0.075 mM to 0.22 mM after 5 days of germination)
KM: 0.065 mM for phosphoenolpyruvate (extract from germinated seed); 0.09 mM for phosphoenolpyruvate (desalted extracts from de-embryonated dry seed at pH 8)
Source tissue: seed

Meinhard, M.; Schnabl, H. Fusicoccin- and light-induced activation and in vivo phosphorylation of phosphoenolpyruvate carboxylase in Vicia guard cell protoplasts (2001), Plant Sci., 160, 635-646.
Organisms: Vicia faba
Natural substrates and products: the guard cell enzyme is regulated by reversible phosphorylation of at least one isoform
Activators (+): fusicoccin (rapid activation, reduces sensitivity towards the feedback-inhibitor malate)
Inhibitors (-): malate (feedback inhibitor)
Localisation: protoplast
Source tissue: guard cell
Post-translational modification: phosphoprotein (the guard cell enzyme is regulated by reversible phosphorylation of at least one isoform)

Gonzalez, M.C.; Sanchez, R.; Cejudo, F.J. Abiotic stresses affecting water balance induce phosphoenolpyruvate carboxylase expression in roots of wheat seedlings (2003), Planta, 216, 985-992.
Organisms: Triticum aestivum
Protein: L. cv. Chineses Spring
Natural substrates and products: phosphoenolpyruvate + CO2 -> phosphate + oxaloacetate (NaCl and LiCl induce enzyme expression in roots. Other abiotic stresses affecting water status, such as drought or cold, induce PEPC expression. Important role of the enzyme in the adaption of plants to environmental changes)
Substrates and products: phosphoenolpyruvate + CO2 -> phosphate + oxaloacetate
Source tissue: root (of seedlings, roots show almost double the level of PEPC activity of shoots); seedling (roots show almost double the level of PEPC activity of shoots); shoot (of seedlings, roots show almost double the level of PEPC activity of shoots)

Matsumura, H.; Xie, Y.; Shirakata, S.; Inoue, T.; Yoshinaga, T.; Ueno, Y.; Izui, K.; Kai, Y. Crystal structures of C4 form maize and quaternary complex of E. coli phosphoenolpyruvate carboxylases (2002), Structure, 10, 1721-1730.
Organisms: Escherichia coli, Zea mays
Protein: ppc (P00864) [Escherichia coli]; PEP1 (P04711) [Zea mays]
Activators (+): D-glucose 6-phosphate (activates) [Zea mays]
Inhibitors (-): Asp [Escherichia coli]
Crystal structure: sitting drop vapor diffusion method, crystal structure determined at 3.0 A resolution [Zea mays]; sitting drop vapor diffusion method, crystal structure of the enzyme complexed with Mn2+, the phosphoenolpyruvate analog 3,3-dichloro-2-dihydroxyphosphinoylmethyl-2-prepenoate and an allosteric inhibitor, aspartate, determined at 2.35 A resolution [Escherichia coli]
Names used: PEPC [Escherichia coli, Zea mays]

Lin, H.; San, K.Y.; Bennett, G.N. Effect of Sorghum vulgare phosphoenolpyruvate carboxylase and Lactococcus lactis pyruvate carboxylase coexpression on succinate production in mutant strains of Escherichia coli (2005), Appl. Microbiol. Biotechnol., 67, 515-523.
Organisms: Sorghum bicolor
Cloning: phosphoenolpyruvate carboxylase and Lactococcus lactis pyruvate carboxylase are overexpressed in Escherichia coli concurrently to improve the production of succinate. This coexpression system is also applied to mutant strains of Escherichia coli strategically designed by inactivating the competing pathways of succinate formation. Coexpression of phosphoenolpyruvate carboxylase and Lactococcus lactis pyruvate carboxylase is effective in depleting pyruvate accumulation and increasing the production of metabolites
Application: biotechnology (phosphoenolpyruvate carboxylase and Lactococcus lactis pyruvate carboxylase are overexpressed in Escherichia coli concurrently to improve the production of succinate. This coexpression system is also applied to mutant strains of Escherichia coli strategically designed by inactivating the competing pathways of succinate formation)

Patel, H.M.; Kraszewski, J.L.; Mukhopadhyay, B. The phosphoenolpyruvate carboxylase from Methanothermobacter thermautotrophicus has a novel structure (2004), J. Bacteriol., 186, 5129-5137.
Organisms: Methanothermobacter thermautotrophicus
Substrates and products: phosphoenolpyruvate + HCO3- -> phosphate + oxaloacetate
Metals and ions: Mg2+ (required)
Inhibitors (-): ADP (10mM, 57% inhibition in presence of 5 mM Mg2+, 46% inhibition in presence of 15 mM Mg2+); AMP (10mM, 16% inhibition in presence of 5 mM Mg2+, 12% inhibition in presence of 15 mM Mg2+); ATP (10mM, 92% inhibition in presence of 5 mM Mg2+, 65% inhibition in presence of 15 mM Mg2+); GTP (10mM, 58% inhibition in presence of 5 mM Mg2+, 15% inhibition in presence of 15 mM Mg2+); KCl (0.05-1.0 M, 60% inhibition at 0.25 M, 27% inhibition at 0.1 M); L-aspartate (10 mM, 41% inhibition in presence of 5 mM Mg2+ or 15 mM Mg2+); NaCl (0.05-1.0 M, 60% inhibition at 0.25 M, 27% inhibition at 0.1 M)
KM: 0.46 mM for phosphoenolpyruvate; 1.8 mM for HCO3-
Subunits: homotetramer (4 * 50000)
Molecular weight: 50000 Da (4 * 50000); 277000 Da (gel filtration)
pH optimum: 6.8
pH range: 6.3-7.2 (pH 6.3: 5% of maximal activity, pH 7.2: 92% of maximal activity)
Temperature optimum: 62 °C
Names used: PpcA

Takahashi-Terada, A.; Kotera, M.; Ohshima, K.; Furumoto, T.; Matsumura, H.; Kai, Y.; Izui, K. Maize phosphoenolpyruvate carboxylase. Mutations at the putative binding site for glucose 6-phosphate caused desensitization and abolished responsiveness to regulatory phosphorylation (2005), J. Biol. Chem., 280, 11798-11806.
Organisms: Zea mays
Substrates and products: phosphoenolpyruvate + HCO3- -> phosphate + oxaloacetate
Activators (+): glucose 6-phosphate (activates wild-type enzyme); glycine (allosteric activator)
Inhibitors (-): L-malate (inhibits wild-type enzyme)
Variants: R183Q (mutation results in complete desensitization to glucose 6-phosphate, heterotrophic effect of glucose 6-phosphate on the allosteric inhibitor L-malate is abolished. Sensitivity to the allosteric activator Gly is not affected); R183Q/R184Q (mutation results in complete desensitization to glucose 6-phosphate); R184Q (mutation results in complete desensitization to glucose 6-phosphate); R372Q (mutation results in a marked decrease in sensitivity to glucose 6-phosphate)
Purification: recombinant
Names used: PEPC

Murmu, J.; Raghavendra, A.S. Modulation of phosphoenolpyruvate carboxylase in vivo by Ca2+ in Amaranthus hypochondriacus, a NAD-ME type C4 plant: possible involvement of Ca2+ in up-regulation of PEPC-protein kinase in vivo (2005), J. Plant Physiol., 162, 1095-1102.
Organisms: Amaranthus hypochondriacus
Natural substrates and products: phosphoenolpyruvate + HCO3- -> phosphate + oxaloacetate (it is suggested that Ca2+ regulates PEPC, at an upstream level, such as transcription, by modulating PEPC-protein kinase, thus facilitating the light activation of PEPC)
Source tissue: leaf
Post-translational modification: modulation of phosphoenolpyruvate carboxylase in vivo by Ca2+, possible involvement of Ca2+ in up-regulation of PEPC-protein kinase
Names used: PEPC

Pierre, J.N.; Prieto, J.L.; Gadal, P.; Vidal, J. In situ C(4) phosphoenolpyruvate carboxylase activity and kinetic properties in isolated Digitaria sanguinalis mesophyll cells (2004), Photosynth. Res., 79, 349-355.
Organisms: Digitaria sanguinalis
Substrates and products: phosphoenolpyruvate + HCO3- -> phosphate + oxaloacetate
Inhibitors (-): malate (IC50: 8 mM for PEPC activity in situ, 1.5 mM for PEPC activity in vitro)
IC50: 8 mM for malate (IC50: 8 mM for PEPC activity in situ, 1.5 mM for PEPC activity in vitro)
Source tissue: mesophyll (isolated cell)
pH optimum: 7.6 (in situ PEPC activity); 8 (in vitro PEPC activity)
pH range: 7-7.6 (pH 7.0: 55% of maximal activity, pH 7.6: optimum, in situ PEPC activity); 7.3-8 (pH 7.3: 50% of maximal activity, pH 8.0: optimum, in vitro PEPC activity)

Yuan, J.; Sayegh, J.; Mendez, J.; Sward, L.; Sanchez, N.; Sanchez, S.; Waldrop, G.; Grover, S. The regulatory role of residues 226-232 in phosphoenolpyruvate carboxylase from maize (2006), Photosynth. Res., 88, 73-81.
Organisms: Zea mays
Substrates and products: phosphoenolpyruvate + HCO3- -> phosphate + oxaloacetate
Activators (+): glucose 6-phosphate; glycine
Inhibitors (-): aspartate; malate
Variants: D228N (reduced apparent affinity for the activator glycine); E229A (maximal activation caused by glycine is greatly reduced, significantly lowered sensitivity to the inhibitors malate and aspartate. K(0.5) for phosphoenolpyruvate is lower than wild-type value); R226Q (maximal activation caused by glycine is greatly reduced, significantly lowered sensitivity to the inhibitors malate and aspartate. K(0.5) for phosphoenolpyruvate is significantly higher than that of wild-type enzyme); R231A (decreased apparent affinity for the activator glucose 6-phosphate); R232Q (decreased apparent affinity for the activator glucose 6-phosphate, reduced apparent affinity for the activator glycine)
Cloning: expression in Escherichia coli BL21(DE3)pLysS

Rajagopalan, A.V.; Agarwal, R.M.; Raghavendra, A.S. Modulation in vivo by nitrate salts of the activity and properties of phosphoenolpyruvate carboxylase in leaves of Alternanthera pungens (C4 plant) and A. sessilis (C3 species) (2004), Photosynthetica, 42, 345-349.
Organisms: Alternanthera pungens, Alternanthera sessilis
Natural substrates and products: phosphoenolpyruvate + HCO3- -> phosphate + oxaloacetate (feeding K+ or Na+ nitrate salts in vivo enhances the activity of the enzyme in the leaf extract of the C3 plant) [Alternanthera sessilis]; phosphoenolpyruvate + HCO3- -> phosphate + oxaloacetate (feeding K+ or Na+ nitrate salts in vivo enhances the activity of the enzyme in the leaf extract of the C4 plant) [Alternanthera pungens]
Metals and ions: feeding K+ or Na+ nitrate salts in vivo enhances the activity of the enzyme in the leaf extract [Alternanthera sessilis, Alternanthera pungens]
Source tissue: leaf [Alternanthera sessilis, Alternanthera pungens]
Names used: PEPC [Alternanthera sessilis, Alternanthera pungens]

Mamedov, T.G.; Moellering, E.R.; Chollet, R. Identification and expression analysis of two inorganic C- and N-responsive genes encoding novel and distinct molecular forms of eukaryotic phosphoenolpyruvate carboxylase in the green microalga Chlamydomonas reinhardtii (2005), Plant J., 42, 832-843.
Organisms: Chlamydomonas reinhardtii
Protein: Ppc1 (P81831), Ppc2 (Q6R2V6) (Ppc1 (P81831): CrPpc1; Ppc2 (Q6R2V6): CrPpc2)
Cloning: cloning of ppc1 in Escherichia coli; cloning of ppc2 in Escherichia coli
Purification: recombinant His-tagged Ppc1, expression in Escherichia coli; recombinant His-tagged Ppc2, expression in Escherichia coli
Names used: PEPC

Tripodi, K.E.; Turner, W.L.; Gennidakis, S.; Plaxton, W.C. In vivo regulatory phosphorylation of novel phosphoenolpyruvate carboxylase isoforms in endosperm of developing castor oil seeds (2005), Plant Physiol., 139, 969-978.
Organisms: Ricinus communis
Protein: L. var. Baker 296
Substrates and products: phosphoenolpyruvate + HCO3- -> phosphate + oxaloacetate
Activators (+): glucose 6-phosphate (activates PEPC1)
Inhibitors (-): aspartate (IC50 of phospho-PEPC1: 0.35 mM, IC50 of dephospho-PEPC1: 0.32 mM; IC50 of phospho-PEPC2: 2.6 mM, IC50 of dephospho-PEPC2: 4.5 mM, enzyme form PEPC2); glutamate (IC50 of phospho-PEPC1: 2.1 mM, IC50 of dephospho-PEPC1: 2.2 mM; IC50 of phospho-PEPC2: 4.1 mM, IC50 of dephospho-PEPC2: 7.0 mM, enzyme form PEPC2); malate (IC50 of phospho-PEPC1: 0.075 mM, IC50 of dephospho-PEPC1: 0.029 mM; IC50 of phospho-PEPC2: 0.57 mM, IC50 of dephospho-PEPC2: 1.47 mM, enzyme form PEPC2)
IC50: 0.029 mM for malate (IC50 of dephospho-PEPC1: 0.029 mM); 0.075 mM for malate (IC50 of phospho-PEPC1: 0.075 mM); 0.32 mM for aspartate (IC50 of dephospho-PEPC1: 0.32 mM); 0.35 mM for aspartate (IC50 of phospho-PEPC1: 0.35 mM); 0.57 mM for malate (IC50 of phospho-PEPC2: 0.57 mM); 1.47 mM for malate (, IC50 of dephospho-PEPC2: 1.47 mM, enzyme form PEPC2); 2.1 mM for glutamate (IC50 of phospho-PEPC1: 2.1 mM); 2.2 mM for glutamate (IC50 of dephospho-PEPC1: 2.2 mM); 2.6 mM for aspartate (IC50 of phospho-PEPC2: 2.6 mM); 4.1 mM for glutamate (IC50 of phospho-PEPC2: 4.1 mM); 4.5 mM for aspartate (IC50 of dephospho-PEPC2: 4.5 mM, enzyme form PEPC2); 7 mM for glutamate (IC50 of dephospho-PEPC2: 7.0 mM, enzyme form PEPC2)
KM: 0.18 mM for phosphoenolpyruvate (dephospho-PEPC2); 0.55 mM for phosphoenolpyruvate (phospho-PEPC2); 0.55 mM for phosphoenolpyruvate (phosphoPEPC1); 0.92 mM for phosphoenolpyruvate (dephosphoPEPC1)
Post-translational modification: phosphoprotein (Ser6 is phosphorylated. Ser6 phosphorylation of the p107 subunit increases KM-value of PEPC2 for phosphoenolpyruvate and sensitivity to L-malate, glutamic acid, and aspartic acid inhibition. Phosphorylation of subunit p107 is promoted during development of Ricinus communis but disappears during desiccation. The p107 stage VII becomes fully dephosphorylated in plants 48 h following excision of Ricinus communis pods or following 72 h of dark treatment of intact plants); phosphoprotein (Ser6 is phosphorylated. Ser6 phosphorylation of the p107 subunit increases PEPC1 activity at pH 7.3 by decreasing its KM for phosphoenolpyruvate and sensitivity to L-malate inhibition, while enhancing glucose 6-phosphate activation)
Subunits: homotetramer (4 * 107000); octamer (x * 107000 + x * 64000, enzyme form PEPC2)
Molecular weight: 64000 Da (x * 107000 + x * 64000, enzyme form PEPC2); 107000 Da (4 * 107000); 107000 Da (x * 107000 + x * 64000, enzyme form PEPC2)
Names used: PEPC1; PEPC2

Aivalakis, G.; Dimou, M.; Flemetakis, E.; Plati, F.; Katinakis, P.; Drossopoulos, J.B. Immunolocalization of carbonic anhydrase and phosphoenolpyruvate carboxylase in developing seeds of Medicago sativa (2004), Plant Physiol. Biochem., 42, 181-186.
Organisms: Medicago sativa
Natural substrates and products: phosphoenolpyruvate + HCO3- -> phosphate + oxaloacetate (PEPC plays a role in respiratory carbon dioxide refixation while generating malate to support amino acid and/or fatty acids biosynthesis)
Source tissue: embryo (localized in most ovular and embryonic tissues. In early stages of seed development, enzyme protein is abundant in embryo and integuments, while at subsequent stages the enzyme accumulats in endosperm, nucellus and integuments. At late stages of seed development when both endosperm and nucellus are degraded, significant accumulation is observed in the embryo proper); endosperm (on early stages of seed development, enzyme protein is abundant in embryo and integuments, while at subsequent stages the enzyme accumulats in endosperm, nucellus and integuments. At late stages of seed development when both endosperm and nucellus are degraded, significant accumulation is observed in the embryo proper); integument (in early stages of seed development, enzyme protein is abundant in embryo and integuments, while at subsequent stages the enzyme accumulats in endosperm, nucellus and integuments); seed (developing. Localized in most ovular and embryonic tissues. In early stages of seed development, enzyme protein is abundant in embryo and integuments, while at subsequent stages the enzyme accumulats in endosperm, nucellus and integuments. At late stages of seed development when both endosperm and nucellus are degraded, significant accumulation is observed in the embryo proper)
Names used: PEPC

Chen, L.M.; Li, K.Z.; Miwa, T.; Izui, K. Overexpression of a cyanobacterial phosphoenolpyruvate carboxylase with diminished sensitivity to feedback inhibition in Arabidopsis changes amino acid metabolism (2004), Planta, 219, 440-449.
Organisms: Thermostichus vulcanus
Inhibitors (-): the enzyme is almost insensitive to feedback inhibition at neutral pH
Cloning: expressed in Arabidopsis thaliana under the control of the cauliflower mosaic virus 35S promoter. SvPEPC is capable of efficiently exerting its activity in the plant cell environment so as to cause imbalance between aromatic and non-aromatic amino acid synthesis
Names used: SvPEPC

Chernyadev, I.I.; Monakhova, O.F. Activity of NADP-dependent glyceraldehyde-phosphate dehydrogenase and phosphoenolpyruvate carboxylase in wheat leaves under water stress (2006), Appl. Biochem. Microbiol., 42, 312-319.
Organisms: Triticum aestivum
Substrates and products: phosphoenolpyruvate + CO2 -> phosphate + oxaloacetate
Activators (+): 6-benzylaminopurine (natural cytokinin BAP); the results presented indicate that both the natural cytokinin BAP and synthetic preparations exhibiting cytokinin activity (TDZ, kartolin-2, and kartolin-4) attenuate the suppression PEPK activities in wheat seedlings and mature plant leaves, associated with water deficiency; N-isopropoxycarbonyl-4-chlorophenylcarbamoyl-ethanolamine (synthetic preparation exhibiting cytokinin activity: kartolin-4); O-isopropyl-N-2-hydroxyethylcarbamate (synthetic preparation exhibiting cytokinin activity: kartolin-2); thidiazuron (synthetic preparation exhibiting cytokinin activity: TDZ)
Specific activity: 0.0047 µmol/min/mg (lutescens 758, seedlings: after stress, 1 day, without treatment with O-isopropyl-N-2-hydroxyethylcarbamate); 0.00521 µmol/min/mg (lutescens 758, seedlings: after rehydration and after treatment with O-isopropyl-N-2-hydroxyethylcarbamate); 0.00527 µmol/min/mg (lutescens 758, seedlings: after rehydration and without treatment with O-isopropyl-N-2-hydroxyethylcarbamate); 0.00536 µmol/min/mg (lutescens 758, seedlings: after stress, 1 day, and after treatment with O-isopropyl-N-2-hydroxyethylcarbamate); 0.00773 µmol/min/mg (lutescens 758, seedlings: after treatment with O-isopropyl-N-2-hydroxyethylcarbamate); 0.00883 µmol/min/mg (lutescens 758, seedlings: without treatment with O-isopropyl-N-2-hydroxyethylcarbamate); 0.01199 µmol/min/mg (lutescens 758, leaves: after rehydration and without treatment with O-isopropyl-N-2-hydroxyethylcarbamate); 0.01437 µmol/min/mg (lutescens 758, leaves: after stress, 2 weeks, without treatment with O-isopropyl-N-2-hydroxyethylcarbamate); 0.01518 µmol/min/mg (Mironovskaya 808 leaves: stress, 1 day, and with N-isopropoxycarbonyl-O-4-chlorophenylcarbamoyl-ethanolamine treatment); 0.01525 µmol/min/mg (Mironovskaya 808 leaves: stress, 1 day, and with 6-benzylaminopurine treatment); 0.0153 µmol/min/mg (Mironovskaya 808 leaves: control (without any treatment)); 0.01559 µmol/min/mg (Mironovskaya 808 leaves: stress, 1 day, and without any treatment); 0.01601 µmol/min/mg (Mironovskaya 808 leaves: stress, 1 day, and with tidiazuron); 0.01819 µmol/min/mg (lutescens 758, leaves: after stress, 2 weeks, and after treatment with O-isopropyl-N-2-hydroxyethylcarbamate); 0.01924 µmol/min/mg (lutescens 758, leaves: after rehydration and after treatment with O-isopropyl-N-2-hydroxyethylcarbamate); 0.02202 µmol/min/mg (Mironovskaya 808 leaves: stress, 2 weeks, and without any treatment); 0.023 µmol/min/mg (Mironovskaya 808 leaves: stress, 1 day, and without any treatment); 0.02308 µmol/min/mg (Mironovskaya 808 leaves: control (without any treatment)); 0.02351 µmol/min/mg (Mironovskaya 808 leaves: stress, 2 weeks, and with tidiazuron); 0.02355 µmol/min/mg (Mironovskaya 808 leaves: stress, 1 day, and with N-isopropoxycarbonyl-O-4-chlorophenylcarbamoyl-ethanolamine treatment); 0.0236 µmol/min/mg (Mironovskaya 808 leaves: stress, 2 weeks, and with 6-benzylaminopurine treatment); 0.02366 µmol/min/mg (Mironovskaya 808 leaves: rehydration, and without any treatment); 0.0239 µmol/min/mg (Mironovskaya 808 leaves: rehydration, and with tidiazuron); 0.02403 µmol/min/mg (Mironovskaya 808 leaves: stress, 2 weeks, and with N-isopropoxycarbonyl-O-4-chlorophenylcarbamoyl-ethanolamine treatment); 0.02405 µmol/min/mg (Mironovskaya 808 leaves: stress, 1 day, and with 6-benzylaminopurine treatment); 0.0241 µmol/min/mg (Mironovskaya 808 leaves: stress, 1 day, and with tidiazuron); 0.02411 µmol/min/mg (Mironovskaya 808 leaves: rehydration, and with 6-benzylaminopurine treatment); 0.02422 µmol/min/mg (Mironovskaya 808 leaves: rehydration, and with N-isopropoxycarbonyl-O-4-chlorophenylcarbamoyl-ethanolamine treatment); 0.03308 µmol/min/mg (lutescens 758, leaves: without treatment with O-isopropyl-N-2-hydroxyethylcarbamate); 0.03381 µmol/min/mg (lutescens 758, leaves: after treatment with O-isopropyl-N-2-hydroxyethylcarbamate)
Source tissue: leaf; seedling
pH optimum: 8.5 (assay at)
Temperature optimum: 30 °C (assay at)
Names used: PEPK; Phosphoenolpyruvate carboxylase

De Maeseneire, S.L.; De Mey, M.; Vandedrinck, S.; Vandamme, E.J. Metabolic characterisation of E. coli citrate synthase and phosphoenolpyruvate carboxylase mutants in aerobic cultures (2006), Biotechnol. Lett., 28, 1945-1953.
Organisms: Escherichia coli
Substrates and products: phosphoenolpyruvate + CO2 -> phosphate + oxaloacetate
Metals and ions: Mg2+
Cloning: cloned in Escherichia coli DH5alpha. Knock-out as well as over-expression mutants are constructed and characterized. Knocking out phosphoenolpyruvate carboxylase decreases the maximum cell density by 14% and increases the acetate excretion by 7%. Over-expression of phosphoenolpyruvate carboxylase increases the maximum cell dry weight by 91%. No acetate excretion is detected at these increased cell densities
Application: biotechnology (elevated acetate concentrations have an inhibitory effect on growth rate and recombinant protein yield, and thus elimination of acetate formation is an important aim towards industrial production of recombinant proteins)
Names used: Phosphoenolpyruvate carboxylase; PPC

Ferreyra, M.L.; Perotti, V.; Figueroa, C.M.; Garran, S.; Anderson, P.C.; Vazquez, D.; Iglesias, A.A.; Podesta, F.E. Carbohydrate metabolism and fruit quality are affected in frost-exposed Valencia orange fruit (2006), Physiol. Plant., 128, 224-236.
Organisms: Citrus sinensis
Protein: variant Valencia late
Substrates and products: phosphoenolpyruvate + CO2 -> phosphate + oxaloacetate
Source tissue: fruit
Thermal stability: -2 °C (activity increases after exposition of fruits to -2°C for 4 h)
Purification: Sephadex G-25 gel filtration
Names used: PEPC; Phosphoenolpyruvate carboxylase

Sebei, K.; Ouerghi, Z.; Kallel, H.; Boukhchina, S. Evolution of phosphoenolpyruvate carboxylase activity and lipid content during seed maturation of two spring rapeseed cultivars (Brassica napus L.) (2006), C. R. Biol., 329, 719-725.
Organisms: Brassica napus
Substrates and products: phosphoenolpyruvate + CO2 -> phosphate + oxaloacetate
Metals and ions: Mg2+
Specific activity: evolution pattern of fatty acids and triacylglycerols contents is similar to that of PEPc activity, suggesting that PEPc may be involved in fatty acid and triacylglycerol biosynthesis during seed maturation; hybridol variety: PEPc activity does not exceed 5 micromol/h per gram of fresh weight during the first stages of maturation. It then highly increases to reach more than 30 micromol/h per gram of fresh weight; pactol variety: evolution of PEPc activity shows a classical curve, i.e. an increase during the most active phase of lipid accumulation in maturating seeds, followed by a rapid decrease until the end of seed maturation
pH optimum: 8 (assay at)
Temperature optimum: 30 °C (assay at)
Names used: PEPC; Phosphoenolpyruvate carboxylase